Acetylcysteine
Anas platyrhynchos, Comparative Toxicogenomics Database, MeSH D000111

Interactions in context:
- Acetylcysteine inhibits the reaction [[cadmium sulfate results in increased abundance of Cadmium] which results in increased expression of BAK1 mRNA] (PMID 31419506)
- Acetylcysteine inhibits the reaction [[cadmium sulfate results in increased abundance of Cadmium] which results in decreased expression of BCL2 mRNA] (PMID 31419506)
- Acetylcysteine inhibits the reaction [[cadmium sulfate results in increased abundance of Cadmium] which results in increased expression of CASP3 mRNA] (PMID 31419506)
- Acetylcysteine inhibits the reaction [[cadmium sulfate results in increased abundance of Cadmium] which results in decreased activity of CAT protein] (PMID 31419506)

Effects on cell and tissue processes:
- Acetylcysteine inhibits the reaction [[cadmium sulfate results in increased abundance of Cadmium] which results in increased apoptotic chromosome condensation], in Kidney Tubules, Epithelial Cells, Cells, Cultured, Cell Nucleus (PMID 31419506)
- Acetylcysteine inhibits the reaction [[cadmium sulfate results in increased abundance of Cadmium] which results in increased apoptotic process], in Kidney Tubules, Epithelial Cells, Cells, Cultured (PMID 31419506)
- Acetylcysteine inhibits the reaction [[cadmium sulfate results in increased abundance of Cadmium] which results in decreased calcium-dependent ATPase activity], in Kidney Tubules, Epithelial Cells, Cells, Cultured (PMID 31419506)
- Acetylcysteine inhibits the reaction [[cadmium sulfate results in increased abundance of Cadmium] which affects cellular calcium ion homeostasis], in Kidney Tubules, Epithelial Cells, Cells, Cultured, Intracellular Space (PMID 31419506)
- Acetylcysteine inhibits the reaction [[cadmium sulfate results in increased abundance of Cadmium] which results in decreased cellular metabolic process], in Kidney Tubules, Epithelial Cells, Cells, Cultured (PMID 31419506)
- Acetylcysteine inhibits the reaction [[cadmium sulfate results in increased abundance of Cadmium] which results in decreased glutathione peroxidase activity], in Kidney Tubules, Epithelial Cells, Cells, Cultured, Cytoplasm (PMID 31419506)
- Acetylcysteine inhibits the reaction [[cadmium sulfate results in increased abundance of Cadmium] which results in increased intracellular pH reduction], in Kidney Tubules, Epithelial Cells, Cells, Cultured, Intracellular Space (PMID 31419506)
- Acetylcysteine inhibits the reaction [[cadmium sulfate results in increased abundance of Cadmium] which results in increased lactate dehydrogenase activity], in Kidney Tubules, Epithelial Cells, Cells, Cultured, Extracellular Space (PMID 31419506)
- Acetylcysteine inhibits the reaction [[[cadmium sulfate results in increased abundance of Cadmium] which results in increased lipid catabolic process] which results in increased abundance of Malondialdehyde], in Kidney Tubules, Epithelial Cells, Cells, Cultured, Cytoplasm (PMID 31419506)
- Acetylcysteine inhibits the reaction [[cadmium sulfate results in increased abundance of Cadmium] which results in increased nucleus disassembly], in Kidney Tubules, Epithelial Cells, Cells, Cultured, Cell Nucleus (PMID 31419506)
- Acetylcysteine inhibits the reaction [[cadmium sulfate results in increased abundance of Cadmium] which results in decreased P-type sodium:potassium-exchanging transporter activity], in Kidney Tubules, Epithelial Cells, Cells, Cultured (PMID 31419506)
- Acetylcysteine inhibits the reaction [[cadmium sulfate results in increased abundance of Cadmium] which results in increased reactive oxygen species biosynthetic process], in Kidney Tubules, Epithelial Cells, Cells, Cultured (PMID 31419506)
- Acetylcysteine inhibits the reaction [[[cadmium sulfate results in increased abundance of Cadmium] which results in increased reactive oxygen species biosynthetic process] which results in increased abundance of Hydrogen Peroxide], in Kidney Tubules, Epithelial Cells, Cells, Cultured (PMID 31419506)
- Acetylcysteine inhibits the reaction [[cadmium sulfate results in increased abundance of Cadmium] which affects regulation of mitochondrial membrane potential], in Kidney Tubules, Epithelial Cells, Cells, Cultured, Mitochondrial Membranes (PMID 31419506)
- Acetylcysteine inhibits the reaction [[cadmium sulfate results in increased abundance of Cadmium] which results in decreased superoxide dismutase activity], in Kidney Tubules, Epithelial Cells, Cells, Cultured, Cytoplasm (PMID 31419506)
